Curated chemical-gene interactions, Comparative Toxicogenomics Database
Organism: Homo sapiens

The compound results in increased activity of protein:
- TRPA1 (PMID 27545873)

Compound: 2-ethylhexanol (MeSH C034017)
